Organism: Schizosaccharomyces pombe
Source: Gene Ontology annotations (PomBase)

Regulated targets (1):
- spg1 (SPAC1565.06c), GTPase Spg1: target of GTPase activator activity, direct assay, during or as part of negative regulation of septation initiation signaling, PMID 9742395

Protein: cdc16
Regulator gene: SPAC6F6.08c, two-component GAP Cdc16
